Vitamins and Cofactor Biosynthesis in Geobacter metallireducens
Subsystem of Feist2014 - Geobacter metallireducens GS-15 metabolism (BioModels MODEL2204190002), a genome-scale metabolic model of Geobacter metallireducens. It holds 149 reactions and 132 genes.

1. 5-hydroxybenzimidazole synthase
   5-amino-1-(5-phospho-D-ribosyl)imidazole → 5-hydroxybenzimidazole + Formate + Ammonium + Phosphate  (cytosol)
   Genes: Gmet_0471

2. 5-hydroxybenzimidazole methyltransferase
   5-hydroxybenzimidazole + 2 S-Adenosyl-L-methionine + NADPH → 2 S-Adenosyl-L-homocysteine + 5,6-Dimethylbenzimidazole + H+ + H2O + NADP+  (cytosol)

3. Nicotinate-nucleotide dimethylbenzimidazole phosphoribosyltransferase, EC 2.4.2.21
   5,6-Dimethylbenzimidazole + Nicotinate D-ribonucleotide → N1-(5-Phospho-alpha-D-ribosyl)-5,6-dimethylbenzimidazole + H+ + Nicotinate  (cytosol)
   Genes: Gmet_0467

4. alpha-ribazole 5-phosphate phosphatase, EC 3.1.3.73
   N1-(5-Phospho-alpha-D-ribosyl)-5,6-dimethylbenzimidazole + H2O → Phosphate + N1-(alpha-D-ribosyl)-5,6-dimethylbenzimidazole  (cytosol)
   Genes: Gmet_0469

5. Adenosylcobalamin 5'-phosphate synthase, EC 2.7.8.26
   Adenosine-GDP-cobinamide + N1-(alpha-D-ribosyl)-5,6-dimethylbenzimidazole → Adenosylcobalamin + GMP + H+  (cytosol)
   Genes: Gmet_0468

6. cob(I)alamin adenosyltransferase, EC 2.5.1.17
   ATP + Cob(I)alamin + H+ ⇌ Adenosylcobalamin + Inorganic triphosphate  (cytosol)
   Genes: Gmet_1573

7. Cobinamide adenyltransferase, EC 2.5.1.17
   ATP + Cobinamide + H+ ⇌ Adenosyl cobinamide + Inorganic triphosphate  (cytosol)
   Genes: Gmet_1573

8. Adenosyl cobinamide kinase, EC 2.7.1.156
   Adenosyl cobinamide + ATP → Adenosyl cobinamide phosphate + ADP + H+  (cytosol)
   Genes: Gmet_0466

9. Adenosyl cobinamide phosphate guanyltransferase, EC 2.7.7.62
   Adenosyl cobinamide phosphate + GTP + H+ → Adenosine-GDP-cobinamide + Diphosphate  (cytosol)
   Genes: Gmet_0466

10. nicotinic acid mononucleotide pyrophosphorylase, EC 2.4.2.11
   ATP + H2O + Nicotinate + 5-Phospho-alpha-D-ribose 1-diphosphate → ADP + Nicotinate D-ribonucleotide + Phosphate + Diphosphate  (cytosol)
   Genes: Gmet_2373

11. nicotinate-nucleotide adenylyltransferase, EC 2.7.7.18
   ATP + H+ + Nicotinate D-ribonucleotide → Deamino-NAD+ + Diphosphate  (cytosol)
   Genes: Gmet_3200

12. NAD synthase (nh3), EC 6.3.1.5
   ATP + Deamino-NAD+ + Ammonium → AMP + H+ + NAD+ + Diphosphate  (cytosol)
   Genes: Gmet_2862 and Gmet_2863

13. Acyl Carrier Protein Synthase, EC 3, 3.6.1.-
   CoA + H2O → 2 H+ + Pantetheine 4'-phosphate + Adenosine 3',5'-bisphosphate  (cytosol)
   Genes: Gmet_0068

14. pantetheine-phosphate adenylyltransferase, EC 2.7.7.3
   ATP + H+ + Pantetheine 4'-phosphate ⇌ Dephospho-CoA + Diphosphate  (cytosol)
   Genes: Gmet_1759

15. dephospho-CoA kinase, EC 2.7.1.24
   ATP + Dephospho-CoA → ADP + CoA + H+  (cytosol)
   Genes: Gmet_3026

16. acyl-carrier protein synthase, EC 2.7.8.7
   apoprotein + CoA → acyl carrier protein + H+ + Adenosine 3',5'-bisphosphate  (cytosol)
   Genes: Gmet_1884

17. 4-amino-2-methyl-5-phosphomethylpyrimidine synthetase
   5-amino-1-(5-phospho-D-ribosyl)imidazole + H2O + NAD+ → 4-Amino-2-methyl-5-phosphomethylpyrimidine + 2 Formate + 3 H+ + NADH  (cytosol)
   Genes: Gmet_2910

18. phosphomethylpyrimidine kinase, EC 2.7.4.7
   4-Amino-2-methyl-5-phosphomethylpyrimidine + ATP → 2-Methyl-4-amino-5-hydroxymethylpyrimidine diphosphate + ADP  (cytosol)
   Genes: Gmet_2909

19. thiamine-phosphate diphosphorylase, EC 2.5.1.3
   2-Methyl-4-amino-5-hydroxymethylpyrimidine diphosphate + 4-Methyl-5-(2-phosphoethyl)-thiazole + H+ → Diphosphate + Thiamin monophosphate  (cytosol)
   Genes: Gmet_2909

20. thiamine-phosphate kinase, EC 2.7.4.16
   ATP + Thiamin monophosphate → ADP + Thiamine diphosphate  (cytosol)
   Genes: Gmet_3213

21. cyclic pyranopterin monophosphate synthase, EC 4.1.99.18
   GTP + H2O → cyclic pyranopterin monophosphate + Diphosphate  (cytosol)
   Genes: (Gmet_0301 and Gmet_1037) or (Gmet_0337 and Gmet_1037) or (Gmet_2095 and Gmet_1037)

22. molybdopterin synthase
   cyclic pyranopterin monophosphate + Cu2+ + 2 MoaD Protein with thiocarboxylate → 5 H+ + 2 MoaD Protein with carboxylate + molybdopterin  (cytosol)
   Genes: (Gmet_1044 and Gmet_0302) or (Gmet_1044 and Gmet_2094)

23. molybdopterin synthase sulfurylase
   ATP + H+ + MoaD Protein with carboxylate → MoaD Protein with bound AMP + Diphosphate  (cytosol)
   Genes: Gmet_1043

24. MoaD sulfuration (nadh, assumed)
   IscS with bound sulfur + MoaD Protein with bound AMP + NADH → AMP + IscS sulfur acceptor protein + MoaD Protein with thiocarboxylate + NAD+  (cytosol)
   Genes: (Gmet_1044 and Gmet_0992) or (Gmet_1044 and Gmet_0872)

25. ISC Cysteine desulfuration
   L-Cysteine + IscS sulfur acceptor protein → L-Alanine + IscS with bound sulfur  (cytosol)
   Genes: Gmet_0992 or Gmet_0872

26. 8-amino-7-oxononanoate synthase, EC 2.3.1.47
   L-Alanine + Pimeloyl-[acyl-carrier protein] → 8-Amino-7-oxononanoate + acyl carrier protein + CO2  (cytosol)
   Genes: Gmet_0842

27. adenosylmethionine-8-amino-7-oxononanoate transaminase, EC 2.6.1.62
   8-Amino-7-oxononanoate + S-Adenosyl-L-methionine ⇌ S-Adenosyl-4-methylthio-2-oxobutanoate + 7,8-Diaminononanoate  (cytosol)
   Genes: Gmet_1580

28. dethiobiotin synthase, EC 6.3.3.3
   ATP + CO2 + 7,8-Diaminononanoate → ADP + Dethiobiotin + 3 H+ + Phosphate  (cytosol)
   Genes: Gmet_1581

29. Biotin synthase, EC 2.8.1.6
   [2Fe-2S] iron-sulfur cluster + S-Adenosyl-L-methionine + Dethiobiotin → [2Fe-1S] desulfurated iron-sulfur cluster + Biotin + 5'-Deoxyadenosine + H+ + L-Methionine  (cytosol)
   Genes: Gmet_1582

30. ISC [2Fe-2S] regeneration
   [2Fe-1S] desulfurated iron-sulfur cluster + IscS with bound sulfur + IscU scaffold protein → 4 H+ + IscS sulfur acceptor protein + IscU with bound [2Fe-2S] cluster  (cytosol)
   Genes: (Gmet_0992 and Gmet_0991) or (Gmet_0872 and Gmet_0991)

31. ISC [2Fe-2S] Synthesis II
   FADH2 + 2 Fe2+ + 2 IscS with bound sulfur + IscU with bound [2Fe-2S] cluster → FAD + 6 H+ + 2 IscS sulfur acceptor protein + IscU with two bound [2Fe-2S] clusters  (cytosol)
   Genes: (Gmet_0992 and Gmet_0991) or (Gmet_0872 and Gmet_0991)

32. ISC [4Fe-4S] Reduction
   FADH2 + 2 H+ + IscU with two bound [2Fe-2S] clusters → FAD + IscU with bound [4Fe-4S] cluster  (cytosol)
   Genes: (Gmet_0992 and Gmet_0991) or (Gmet_0872 and Gmet_0991)

33. ISC [4Fe-4S] Transfer
   4 H+ + IscU with bound [4Fe-4S] cluster → [4Fe-4S] iron-sulfur cluster + IscU scaffold protein  (cytosol)
   Genes: (Gmet_0992 and Gmet_0991) or (Gmet_0872 and Gmet_0991)

34. ISC [2Fe-2S] Synthesis
   FADH2 + 2 Fe2+ + 2 IscS with bound sulfur + IscU scaffold protein → FAD + 6 H+ + 2 IscS sulfur acceptor protein + IscU with bound [2Fe-2S] cluster  (cytosol)
   Genes: (Gmet_0992 and Gmet_0991) or (Gmet_0872 and Gmet_0991)

35. ISC [2Fe-2S] Transfer
   4 H+ + IscU with bound [2Fe-2S] cluster → [2Fe-2S] iron-sulfur cluster + IscU scaffold protein  (cytosol)
   Genes: (Gmet_0992 and Gmet_0991) or (Gmet_0872 and Gmet_0991)

36. biotin-[acetyl-CoA-carboxylase] ligase, EC 6.3.4.15
   ATP + Biotin + H+ → Biotinyl-5'-AMP + Diphosphate  (cytosol)
   Genes: Gmet_1987

37. 5'-deoxyadenosine nuclosidase
   5'-Deoxyadenosine + H2O → 5'-deoxyribose + Adenine  (cytosol)

38. thiazole phosphate synthesis
   ATP + dehydroglycine + 1-deoxy-D-xylulose 5-phosphate + H+ + IscS with bound sulfur + NADPH → 4-Methyl-5-(2-phosphoethyl)-thiazole + AMP + CO2 + 2 H2O + IscS sulfur acceptor protein + NADP+ + Diphosphate  (cytosol)
   Genes: (Gmet_0992 and Gmet_2935 and Gmet_2855 and Gmet_2933) or (Gmet_0992 and Gmet_2935 and Gmet_1568 and Gmet_2933) or (Gmet_0992 and Gmet_2935 and Gmet_2855 and Gmet_1567) or (Gmet_0992 and Gmet_2935 and Gmet_1568 and Gmet_1567) or (Gmet_0872 and Gmet_2935 and Gmet_2855 and Gmet_2933) or (Gmet_0872 and Gmet_2935 and Gmet_1568 and Gmet_2933) or (Gmet_0872 and Gmet_2935 and Gmet_2855 and Gmet_1567) or (Gmet_0872 and Gmet_2935 and Gmet_1568 and Gmet_1567)

39. molybdopterin adenylyltransferase, EC 2.7.7.75
   ATP + H+ + molybdopterin → adenylated molybdopterin + Diphosphate  (cytosol)
   Genes: Gmet_1036

40. bis-molybdenum cofactor synthase
   molybdenum cofactor + adenylated molybdopterin → AMP + bis-molybdenum cofactor + Cu2+  (cytosol)
   Genes: Gmet_1038 or Gmet_0336 or Gmet_1804

41. bis-molybdopterin guanine dinucleotide synthase (single GDP)
   bis-molybdenum cofactor + GTP + H+ → bis-molybdopterin mono-guanine dinucleotide + Diphosphate  (cytosol)
   Genes: Gmet_0300 or Gmet_1062

42. bis-molybdopterin guanine dinucleotide synthase
   bis-molybdopterin mono-guanine dinucleotide + GTP + H+ → bis-molybdopterin guanine dinucleotide + Diphosphate  (cytosol)
   Genes: Gmet_0300 or Gmet_1062

43. tungsten bispterin cofactor synthase
   adenylated molybdopterin + tungsten binding cofactor → AMP + tungsten bispterin cofactor + Cu2+  (cytosol)
   Genes: Gmet_1038 or Gmet_0336 or Gmet_1804

44. tungsten bispterin guanine dinucleotide synthase (single GDP)
   tungsten bispterin cofactor + GTP + H+ → tungsten bispterin cofactor mono-guanine dinucleotide + Diphosphate  (cytosol)
   Genes: Gmet_0300 or Gmet_1062

45. tungsten bispterin guanine dinucleotide synthase
   tungsten bispterin cofactor mono-guanine dinucleotide + GTP + H+ → tungsten bispterin cofactor guanine dinucleotide + Diphosphate  (cytosol)
   Genes: Gmet_0300 or Gmet_1062

46. molybdenum cofactor synthase
   2 H+ + Molybdate + adenylated molybdopterin → AMP + Cu2+ + H2O + molybdenum cofactor  (cytosol)
   Genes: Gmet_1038 or Gmet_0336 or Gmet_1804

47. molybdopterin guanine dinucleotide synthase
   GTP + H+ + molybdenum cofactor → molybdopterin guanine dinucleotide + Diphosphate  (cytosol)
   Genes: Gmet_0300 or Gmet_1062

48. tungsten pterin cofactor synthase
   2 H+ + adenylated molybdopterin + tungstate → AMP + Cu2+ + H2O + tungsten binding cofactor  (cytosol)
   Genes: Gmet_1038 or Gmet_0336 or Gmet_1804

49. 3,4-Dihydroxy-2-butanone-4-phosphate synthase, EC 4.1.99.12
   D-Ribulose 5-phosphate → 3,4-dihydroxy-2-butanone 4-phosphate + Formate + H+  (cytosol)
   Genes: Gmet_1626

50. riboflavin synthase, EC 2.5.1.9
   4-(1-D-Ribitylamino)-5-aminouracil + 3,4-dihydroxy-2-butanone 4-phosphate → 6,7-Dimethyl-8-(1-D-ribityl)lumazine + 2 H2O + Phosphate  (cytosol)
   Genes: Gmet_1625 and Gmet_1627

51. riboflavin synthase, EC 2.5.1.9
   2 6,7-Dimethyl-8-(1-D-ribityl)lumazine → 4-(1-D-Ribitylamino)-5-aminouracil + Riboflavin  (cytosol)
   Genes: Gmet_1625 and Gmet_1627

52. riboflavin kinase, EC 2.7.1.26
   ATP + Riboflavin → ADP + FMN + H+  (cytosol)
   Genes: Gmet_1388

53. FMN adenylyltransferase, EC 2.7.7.2
   ATP + FMN + H+ → FAD + Diphosphate  (cytosol)
   Genes: Gmet_1388

54. Erythrose 4-phosphate dehydrogenase, EC 1.2.1.72
   D-Erythrose 4-phosphate + H2O + NAD+ ⇌ 4-Phospho-D-erythronate + 2 H+ + NADH  (cytosol)
   Genes: Gmet_1946

55. Erythronate 4-phosphate (4per) dehydrogenase, EC 1.1.1.290
   4-Phospho-D-erythronate + NAD+ ⇌ H+ + NADH + 2-Oxo-3-hydroxy-4-phosphobutanoate  (cytosol)
   Genes: Gmet_2378

56. O-Phospho-4-hydroxy-L-threonine:2-oxoglutarate aminotransferase, EC 2.6.1.52
   L-Glutamate + 2-Oxo-3-hydroxy-4-phosphobutanoate ⇌ 2-Oxoglutarate + O-Phospho-4-hydroxy-L-threonine  (cytosol)
   Genes: Gmet_3173

57. Pyridoxine 5'-phosphate synthase
   1-deoxy-D-xylulose 5-phosphate + NAD+ + O-Phospho-4-hydroxy-L-threonine → CO2 + H+ + 2 H2O + NADH + Pyridoxine 5'-phosphate + Phosphate  (cytosol)
   Genes: Gmet_3404 and Gmet_1885

58. pyridoxine 5'-phosphate oxidase (anaerboic
   NAD+ + Pyridoxine 5'-phosphate → H+ + NADH + Pyridoxal 5'-phosphate  (cytosol)

59. iron-sulfur cluster repair
   [3Fe-4S] damaged iron-sulfur cluster + Fe2+ → [4Fe-4S] iron-sulfur cluster  (cytosol)
   Genes: Gmet_3494

60. folate reductase, EC 1.5.1.3
   Folate + NADPH → 7,8-Dihydrofolate + NADP+  (cytosol)
   Genes: Gmet_2947

61. dihydrofolate reductase, EC 1.5.1.3
   7,8-Dihydrofolate + H+ + NADPH ⇌ NADP+ + 5,6,7,8-Tetrahydrofolate  (cytosol)
   Genes: Gmet_2947

62. 5-formethyltetrahydrofolate cyclo-ligase, EC 6.3.3.2
   5-Formyltetrahydrofolate + ATP → ADP + 5,10-Methenyltetrahydrofolate + Phosphate  (cytosol)
   Genes: Gmet_1179

63. methenyltetrahydrofolate cyclohydrolase, EC 3.5.4.9
   H2O + 5,10-Methenyltetrahydrofolate ⇌ 10-Formyltetrahydrofolate + H+  (cytosol)
   Genes: Gmet_0247 or Gmet_1162

64. methylenetetrahydrofolate dehydrogenase (NADP), EC 1.5.1.5
   5,10-Methylenetetrahydrofolate + NADP+ ⇌ 5,10-Methenyltetrahydrofolate + NADPH  (cytosol)
   Genes: Gmet_0247 or Gmet_1162

65. futalosine synthase
   chorismate + H+ + IMP + Phosphoenolpyruvate → CO2 + futalosine + 2 Phosphate + Pyruvate  (cytosol)
   Genes: Gmet_0986

66. futalosine hydrolase, EC 3.2.2.26
   futalosine + H2O → de-hypoxanthine futalosine + Hypoxanthine  (cytosol)
   Genes: Gmet_3381

67. dehypoxanthinylfutalosine cyclase
   2 S-Adenosyl-L-methionine + de-hypoxanthine futalosine + 2 Flavodoxin reduced → cyclic de-hypoxanthine futalosine + 2 5'-Deoxyadenosine + 2 flavodoxin semi oxidized + 2 L-Methionine  (cytosol)
   Genes: Gmet_3390 or Gmet_3391

68. 1,4-dihydroxy-6-naphthoate synthase
   cyclic de-hypoxanthine futalosine → 1,4-Dihydroxy-2-naphthoate + D-Glyceraldehyde  (cytosol)
   Genes: Gmet_3380

69. 1,4-dihydroxy-2-naphthoate octaprenyltransferase, EC 2.5.1.74
   1,4-Dihydroxy-2-naphthoate + H+ + all-trans-Octaprenyl diphosphate → 2-Demethylmenaquinol 8 + CO2 + Diphosphate  (cytosol)
   Genes: Gmet_3393 and Gmet_3392

70. S-adenosylmethione:2-demthylmenaquinole methyltransferase (menaquinone 8), EC 2.1.1.163
   2-Demethylmenaquinol 8 + S-Adenosyl-L-methionine → S-Adenosyl-L-homocysteine + H+ + Menaquinol 8  (cytosol)
   Genes: Gmet_1167

71. 1-deoxy-D-xylulose 5-phosphate synthase, EC 2.2.1.7
   Glyceraldehyde 3-phosphate + H+ + Pyruvate → CO2 + 1-deoxy-D-xylulose 5-phosphate  (cytosol)
   Genes: Gmet_1934 or Gmet_2822

72. 1-deoxy-D-xylulose reductoisomerase, EC 1.1.1.267
   1-deoxy-D-xylulose 5-phosphate + H+ + NADPH → 2-C-methyl-D-erythritol 4-phosphate + NADP+  (cytosol)
   Genes: Gmet_1256

73. 2-C-methyl-D-erythritol 4-phosphate cytidylyltransferase, EC 2.7.7.60
   2-C-methyl-D-erythritol 4-phosphate + CTP + H+ → 4-(cytidine 5'-diphospho)-2-C-methyl-D-erythritol + Diphosphate  (cytosol)
   Genes: Gmet_0060

74. 4-(cytidine 5'-diphospho)-2-C-methyl-D-erythritol kinase, EC 2.7.1.148
   4-(cytidine 5'-diphospho)-2-C-methyl-D-erythritol + ATP → 2-phospho-4-(cytidine 5'-diphospho)-2-C-methyl-D-erythritol + ADP + H+  (cytosol)
   Genes: Gmet_2849

75. 2-C-methyl-D-erythritol 2,4-cyclodiphosphate synthase, EC 4.6.1.12
   2-phospho-4-(cytidine 5'-diphospho)-2-C-methyl-D-erythritol → 2-C-methyl-D-erythritol 2,4-cyclodiphosphate + CMP  (cytosol)
   Genes: Gmet_0059

76. 2C-methyl-D-erythritol 2,4 cyclodiphosphate dehydratase
   2-C-methyl-D-erythritol 2,4-cyclodiphosphate + ferredoxin (reduced form 4:2) + H+ → ferredoxin (oxidized form 4:2) + 1-hydroxy-2-methyl-2-(E)-butenyl 4-diphosphate + H2O  (cytosol)
   Genes: Gmet_1353

77. Oxygen Independent coproporphyrinogen-III oxidase
   2 S-Adenosyl-L-methionine + Coproporphyrinogen III + 2 ferredoxin (oxidized form 4:2) + 2 NADPH → 2 CO2 + 2 5'-Deoxyadenosine + 2 ferredoxin (reduced form 4:2) + 2 H+ + 2 L-Methionine + 2 NADP+ + Protoporphyrinogen IX  (cytosol)
   Genes: Gmet_3535

78. protoporphyrinogen oxidase (anaerobic, menaquinone)
   3 Menaquinone 8 + Protoporphyrinogen IX → 3 Menaquinol 8 + Protoporphyrin  (cytosol)
   Genes: Gmet_2953

79. Ferrochelatase, EC 4.99.1.1
   Fe2+ + Protoporphyrin → 2 H+ + Protoheme  (cytosol)
   Genes: Gmet_0019

80. Heme O synthase, EC 2.5.1.-
   Farnesyl diphosphate + H2O + Protoheme → Heme O + Diphosphate  (cytosol)
   Genes: Gmet_0253

81. protoporphyrinogen oxidase (anaerobic, FAD)
   3 FAD + Protoporphyrinogen IX → 3 FADH2 + Protoporphyrin  (cytosol)
   Genes: Gmet_3551

82. 1-hydroxy-2-methyl-2-(E)-butenyl 4-diphosphate reductase (dmpp), EC 1.17.1.2
   H+ + 1-hydroxy-2-methyl-2-(E)-butenyl 4-diphosphate + NADH → Dimethylallyl diphosphate + H2O + NAD+  (cytosol)
   Genes: Gmet_0866

83. dimethylallyltranstransferase, EC 2.5.1.1
   Dimethylallyl diphosphate + Isopentenyl diphosphate → Geranyl diphosphate + Diphosphate  (cytosol)
   Genes: Gmet_1935 or Gmet_2455

84. geranyltranstransferase, EC 2.5.1.10
   Geranyl diphosphate + Isopentenyl diphosphate → Farnesyl diphosphate + Diphosphate  (cytosol)
   Genes: Gmet_1935 or Gmet_2455

85. Octaprenyl pyrophosphate synthase, EC 2.5.1.90
   Farnesyl diphosphate + 5 Isopentenyl diphosphate → all-trans-Octaprenyl diphosphate + 5 Diphosphate  (cytosol)
   Genes: Gmet_2455

86. Undecaprenyl diphosphate synthase, EC 2.5.1, 2.5.1.31, 2.5.1.
   Farnesyl diphosphate + 8 Isopentenyl diphosphate → 8 Diphosphate + Undecaprenyl diphosphate  (cytosol)
   Genes: Gmet_1254

87. 1-hydroxy-2-methyl-2-(E)-butenyl 4-diphosphate reductase (ipdp), EC 1.17.1.2
   H+ + 1-hydroxy-2-methyl-2-(E)-butenyl 4-diphosphate + NADH → H2O + Isopentenyl diphosphate + NAD+  (cytosol)
   Genes: Gmet_0866

88. GTP cyclohydrolase I, EC 3.5.4.16
   GTP + H2O → 2-Amino-4-hydroxy-6-(erythro-1,2,3-trihydroxypropyl)dihydropteridine triphosphate + Formate + H+  (cytosol)
   Genes: Gmet_3074

89. Dihydroneopterin triphosphate pyrophosphatase, EC 3.6.1.67
   2-Amino-4-hydroxy-6-(erythro-1,2,3-trihydroxypropyl)dihydropteridine triphosphate + H2O → Dihydroneopterin monophosphate + H+ + Diphosphate  (cytosol)
   Genes: Gmet_1790 or Gmet_1170 or Gmet_0048

90. Dihydroneopterin monophosphate dephosphorylase, EC 3.6.1, 3.6.1.-
   Dihydroneopterin monophosphate + H2O → Dihydroneopterin + Phosphate  (cytosol)

91. GTP cyclohydrolase II (25drapp), EC 3.5.4.25
   GTP + 3 H2O → 2,5-Diamino-6-(ribosylamino)-4-(3H)-pyrimidinone 5'-phosphate + Formate + 2 H+ + Diphosphate  (cytosol)
   Genes: Gmet_1626

92. diaminohydroxyphosphoribosylaminopryrimidine deaminase (25drapp), EC 3.5.4.26
   2,5-Diamino-6-(ribosylamino)-4-(3H)-pyrimidinone 5'-phosphate + H+ + H2O → 5-Amino-6-(5'-phosphoribosylamino)uracil + Ammonium  (cytosol)
   Genes: Gmet_1624

93. 5-amino-6-(5-phosphoribosylamino)uracil reductase, EC 1.1.1.193
   5-Amino-6-(5'-phosphoribosylamino)uracil + H+ + NADPH → 5-Amino-6-(5'-phosphoribitylamino)uracil + NADP+  (cytosol)
   Genes: Gmet_1624

94. pyrimidine phosphatase, EC 3.1.3.-, 3.1.3.104
   5-Amino-6-(5'-phosphoribitylamino)uracil + H2O → 4-(1-D-Ribitylamino)-5-aminouracil + Phosphate  (cytosol)

95. hydroxymethylpyrimidine kinase (ATP), EC 2.7.1.49
   4-Amino-5-hydroxymethyl-2-methylpyrimidine + ATP → 4-Amino-2-methyl-5-phosphomethylpyrimidine + ADP + H+  (cytosol)
   Genes: Gmet_2909

96. hydroxymethylpyrimidine kinase (CTP), EC 2.7.1.49
   4-Amino-5-hydroxymethyl-2-methylpyrimidine + CTP → 4-Amino-2-methyl-5-phosphomethylpyrimidine + CDP + H+  (cytosol)
   Genes: Gmet_2909

97. hydroxymethylpyrimidine kinase (UTP), EC 2.7.1.49
   4-Amino-5-hydroxymethyl-2-methylpyrimidine + UTP → 4-Amino-2-methyl-5-phosphomethylpyrimidine + H+ + UDP  (cytosol)
   Genes: Gmet_2909

98. hydroxymethylpyrimidine kinase (GTP), EC 2.7.1.49
   4-Amino-5-hydroxymethyl-2-methylpyrimidine + GTP → 4-Amino-2-methyl-5-phosphomethylpyrimidine + GDP + H+  (cytosol)
   Genes: Gmet_2909

99. 6-hydroxymethyl-dihydropterin pyrophosphokinase, EC 2.7.6.3
   6-hydroxymethyl dihydropterin + ATP → 6-hydroxymethyl-dihydropterin pyrophosphate + AMP + H+  (cytosol)
   Genes: Gmet_0495

100. dihydropteroate synthase, EC 2.5.1.15
   4-Aminobenzoate + 6-hydroxymethyl-dihydropterin pyrophosphate → Dihydropteroate + Diphosphate  (cytosol)
   Genes: Gmet_1889

101. dihydrofolate synthase, EC 6.3.2.12
   ATP + Dihydropteroate + L-Glutamate → ADP + 7,8-Dihydrofolate + H+ + Phosphate  (cytosol)
   Genes: Gmet_2475

102. Malonyl-CoA methyltransferase
   S-Adenosyl-L-methionine + Malonyl-CoA → S-Adenosyl-L-homocysteine + malonyl-CoA methyl ester  (cytosol)
   Genes: Gmet_0844

103. 3-Oxo-glutaryl-[ACP] methyl ester synthase
   H+ + Malonyl-[acyl-carrier protein] + malonyl-CoA methyl ester → CO2 + CoA + 3-Oxo-glutaryl-[acyl-carrier protein] methyl ester  (cytosol)
   Genes: Gmet_1599 or Gmet_3272

104. 3-Oxo-glutaryl-[ACP] methyl ester reductase, EC 1.1.1.100
   H+ + NADPH + 3-Oxo-glutaryl-[acyl-carrier protein] methyl ester → 3-Hydroxyglutaryl-[acyl-carrier protein] methyl ester + NADP+  (cytosol)
   Genes: Gmet_1694 or Gmet_1601

105. 3-Oxo-glutaryl-[ACP] methyl ester dehydratase, EC 4.2.1.59
   3-Hydroxyglutaryl-[acyl-carrier protein] methyl ester → Enoylglutaryl-[acyl-carrier protein] methyl ester + H2O  (cytosol)
   Genes: Gmet_2354 or Gmet_1697

106. Enoylglutaryl-[ACP] methyl ester reductase, EC 1.3.1.10
   Enoylglutaryl-[acyl-carrier protein] methyl ester + H+ + NADPH → Glutaryl-[acyl-carrier protein] methyl ester + NADP+  (cytosol)
   Genes: Gmet_2558

107. 3-Oxo-pimeloyl-[ACP] methyl ester synthase, EC 2.3.1.41
   Glutaryl-[acyl-carrier protein] methyl ester + H+ + Malonyl-[acyl-carrier protein] → acyl carrier protein + CO2 + 3-Oxo-pimeloyl-[acyl-carrier protein] methyl ester  (cytosol)
   Genes: Gmet_1695 or Gmet_1603

108. 3-Oxo-pimeloyl-[ACP] methyl ester reductase, EC 1.1.1.100
   H+ + NADPH + 3-Oxo-pimeloyl-[acyl-carrier protein] methyl ester → 3-Hydroxypimeloyl-[acyl-carrier protein] methyl ester + NADP+  (cytosol)
   Genes: Gmet_1601 or Gmet_1694

109. 3-Oxo-pimeloyl-[ACP] methyl ester dehydratase, EC 4.2.1.59
   3-Hydroxypimeloyl-[acyl-carrier protein] methyl ester → Enoylpimeloyl-[acyl-carrier protein] methyl ester + H2O  (cytosol)
   Genes: Gmet_2354 or Gmet_1697

110. Enoylpimeloyl-[ACP] methyl ester reductase, EC 1.3.1.10
   Enoylpimeloyl-[acyl-carrier protein] methyl ester + H+ + NADPH → NADP+ + Pimeloyl-[acyl-carrier protein] methyl ester  (cytosol)
   Genes: Gmet_2558

111. Pimeloyl-[ACP] methyl ester esterase, EC 3.1.1.85
   H2O + Pimeloyl-[acyl-carrier protein] methyl ester → Methanol + Pimeloyl-[acyl-carrier protein]  (cytosol)
   Genes: Gmet_0843

112. 3-methyl-2-oxobutanoate hydroxymethyltransferase, EC 2.1.2.11
   3-Methyl-2-oxobutanoate + H2O + 5,10-Methylenetetrahydrofolate → 2-Dehydropantoate + 5,6,7,8-Tetrahydrofolate  (cytosol)
   Genes: Gmet_1642

113. 2-dehydropantoate 2-reductase, EC 1.1.1.169
   2-Dehydropantoate + H+ + NADPH → NADP+ + (R)-Pantoate  (cytosol)
   Genes: Gmet_2643

114. pantothenate synthase, EC 6.3.2.1
   beta-Alanine + ATP + (R)-Pantoate → AMP + H+ + (R)-Pantothenate + Diphosphate  (cytosol)
   Genes: Gmet_1643

115. pantothenate kinase, EC 2.7.1.33
   ATP + (R)-Pantothenate → D-4'-Phosphopantothenate + ADP + H+  (cytosol)
   Genes: Gmet_1986

116. phosphopantothenate-cysteine ligase, EC 6.3.2.5
   D-4'-Phosphopantothenate + CTP + L-Cysteine → N-((R)-4-Phosphopantothenoyl)-L-cysteine + CDP + H+ + Phosphate  (cytosol)
   Genes: Gmet_2673

117. phosphopantothenoylcysteine decarboxylase, EC 4.1.1.36
   N-((R)-4-Phosphopantothenoyl)-L-cysteine + H+ → CO2 + Pantetheine 4'-phosphate  (cytosol)
   Genes: Gmet_2673

118. 5,10-methylenetetrahydrofolate reductase (FADH2), EC 1.7.99.5
   FADH2 + H+ + 5,10-Methylenetetrahydrofolate → 5-Methyltetrahydrofolate + FAD  (cytosol)
   Genes: Gmet_1160 or Gmet_0504

119. 5,10-methylenetetrahydrofolatereductase (NADPH), EC 1.5.1.20
   2 H+ + 5,10-Methylenetetrahydrofolate + NADPH → 5-Methyltetrahydrofolate + NADP+  (cytosol)
   Genes: Gmet_0504 or Gmet_1160

120. NAD kinase, EC 2.7.1.23
   ATP + NAD+ → ADP + H+ + NADP+  (cytosol)
   Genes: Gmet_0941

121. nicotinamidase, EC 3.5.1.19
   H2O + Nicotinamide → Nicotinate + Ammonium  (cytosol)
   Genes: Gmet_2374

122. quinolinate synthase, EC 2.5.1.72
   Dihydroxyacetone phosphate + Iminoaspartate → 2 H2O + Phosphate + Quinolinate  (cytosol)
   Genes: Gmet_3544

123. nicotinate-nucleotide diphosphorylase (carboxylating), EC 2.4.2.19
   2 H+ + 5-Phospho-alpha-D-ribose 1-diphosphate + Quinolinate → CO2 + Nicotinate D-ribonucleotide + Diphosphate  (cytosol)
   Genes: Gmet_1988

124. threonine-phosphate decarboxylase
   H+ + L-Threonine O-3-phosphate → D-1-Aminopropan-2-ol O-phosphate + CO2  (cytosol)
   Genes: Gmet_0487

125. adenosylcobinamide-phosphate synthase, EC 6.3.1.10
   adenosyl-cobyric acid + D-1-Aminopropan-2-ol O-phosphate + ATP → Adenosyl cobinamide phosphate + ADP + H+ + Phosphate  (cytosol)
   Genes: Gmet_0486

126. tyrosine lyase, EC 4.1.99.19
   S-Adenosyl-L-methionine + NADPH + L-Tyrosine → p-Cresol + 5'-Deoxyadenosine + dehydroglycine + H+ + L-Methionine + NADP+  (cytosol)
   Genes: Gmet_2934

127. adenosylcobinamide-phosphate synthase, EC 6.3.1.10
   adenosyl-cobyric acid + 1-Aminopropan-2-ol + ATP → Adenosyl cobinamide + ADP + H+ + Phosphate  (cytosol)
   Genes: Gmet_0486

128. adenosylcobyric acid synthase (glutamine-hydrolysing), EC 6.3.5.10
   Adenosyl cobyrinate diamide + 4 ATP + 4 L-Glutamine + 4 H2O → adenosyl-cobyric acid + 4 ADP + 4 L-Glutamate + 4 H+ + 4 Phosphate  (cytosol)
   Genes: Gmet_0485

129. Glutamyl-tRNA synthetase, EC 6.1.1.17
   ATP + L-Glutamate + tRNA (Glu) → AMP + L-Glutamyl-tRNA(Glu) + Diphosphate  (cytosol)
   Genes: Gmet_1736

130. glutamyl-tRNA reductase, EC 1.2.1.70
   L-Glutamyl-tRNA(Glu) + H+ + NADPH → L-Glutamate 1-semialdehyde + NADP+ + tRNA (Glu)  (cytosol)
   Genes: Gmet_3233

131. glutamate-1-semialdehyde aminotransferase, EC 5.4.3.8
   L-Glutamate 1-semialdehyde ⇌ 5-Amino-4-oxopentanoate  (cytosol)
   Genes: Gmet_3356

132. porphobilinogen synthase, EC 4.2.1.24
   2 5-Amino-4-oxopentanoate → H+ + 2 H2O + Porphobilinogen  (cytosol)
   Genes: Gmet_0189

133. hydroxymethylbilane synthase, EC 4.3.1.8
   H2O + 4 Porphobilinogen → Hydroxymethylbilane + 4 Ammonium  (cytosol)
   Genes: Gmet_3234

134. uroporphyrinogen-III synthase, EC 4.2.1.75
   Hydroxymethylbilane → H2O + Uroporphyrinogen III  (cytosol)
   Genes: Gmet_3235

135. uroporphyrinogen methyltransferase, EC 2.1.1.107
   2 S-Adenosyl-L-methionine + Uroporphyrinogen III → 2 S-Adenosyl-L-homocysteine + dihydrosirohydrochlorin + H+  (cytosol)
   Genes: Gmet_3235

136. sirohydrochlorin cobaltochelatase, EC 4.99.1.3
   Co2+ + dihydrosirohydrochlorin → cobalt-precorrin 2 + 3 H+  (cytosol)
   Genes: Gmet_0476

137. precorrin-2 C20-methyltransferase, EC 2.1.1.130
   S-Adenosyl-L-methionine + cobalt-precorrin 2 → S-Adenosyl-L-homocysteine + cobalt-precorrin 3 + H+  (cytosol)
   Genes: Gmet_0482

138. precorrin-3B C17-methyltransferase, EC 2.1.1.131
   S-Adenosyl-L-methionine + cobalt-precorrin 3 → S-Adenosyl-L-homocysteine + cobalt-precorrin 4  (cytosol)
   Genes: Gmet_0485

139. precorrin-4 C11-methyltransferase, EC 2.1.1.133
   S-Adenosyl-L-methionine + cobalt-precorrin 4 → S-Adenosyl-L-homocysteine + cobalt-precorrin 5 + H+  (cytosol)
   Genes: Gmet_0483

140. precorrin-5 C1-methyltransferase, EC 2.1.1.-
   S-Adenosyl-L-methionine + cobalt-precorrin 5 + H2O → Acetaldehyde + S-Adenosyl-L-homocysteine + cobalt-precorrin 6 + H+  (cytosol)
   Genes: Gmet_0478 and Gmet_0484

141. precorrin-6A reductase, EC 1.3.1.54
   cobalt-precorrin 6 + H+ + NADPH → cobalt-dihydro-precorrin 6 + NADP+  (cytosol)

142. precorrin-6Y C5,15-methyltransferase (decarboxylating), EC 2.1.1.132
   2 S-Adenosyl-L-methionine + cobalt-dihydro-precorrin 6 → 2 S-Adenosyl-L-homocysteine + CO2 + cobalt-precorrin 8 + H+  (cytosol)
   Genes: Gmet_0481

143. precorrin-8X methylmutase, EC 5.4.1.2
   cobalt-precorrin 8 ⇌ Cobyrinate  (cytosol)
   Genes: Gmet_0477

144. Cob(II)yrinate a,c-diamide synthase (glutamine-hydrolysing)
   2 ATP + Cobyrinate + 2 L-Glutamine + H2O → 2 ADP + Cob(II)yrinate a,c diamide + 2 L-Glutamate + H+ + Diphosphate  (cytosol)
   Genes: Gmet_0470

145. cob(II)yrinic acid a,c-diamide reductase
   2 Cob(II)yrinate a,c diamide + NADH → 2 Cob(I)yrinate a,c diamide + H+ + NAD+  (cytosol)

146. cob(I)yrinic acid a,c-diamide adenosyltransferase, EC 2.5.1.17
   ATP + Cob(I)yrinate a,c diamide + H+ → Adenosyl cobyrinate diamide + Inorganic triphosphate  (cytosol)
   Genes: Gmet_1573

147. sirohydrochlorin dehydrogenase (NAD), EC 1.3.1.76
   dihydrosirohydrochlorin + NAD+ → H+ + NADH + sirohydrochlorin  (cytosol)
   Genes: Gmet_3231

148. sirohydrochlorin ferrochelatase, EC 4.99.1.4
   Fe2+ + sirohydrochlorin → 3 H+ + Siroheme  (cytosol)
   Genes: Gmet_3231

149. uroporphyrinogen decarboxylase (uroporphyrinogen III), EC 4.1.1.37
   4 H+ + Uroporphyrinogen III → 4 CO2 + Coproporphyrinogen III  (cytosol)
   Genes: Gmet_0016